C9-Reduced-Nonaketamide-OxyC (cpd36458) in ModelSEED biochemistry

formula C33H47N4O18PR2S, charge 0; SMILES *[NH2+][C@@H](COP(=O)([O-])OCC(C)(C)[C@@H](O)C(=O)NCCC(=O)NCCSC(=O)CC(=O)CC(=O)CC(=O)CC(O)CC(=O)CC(=O)CC(=O)CC(=O)CC(N)=O)C(*)=O

Synonyms: 18-carbamoyl-9-hydroxy-3,5,7,11,13,15,17-heptaoxooctadecanoyl-[OxyC acyl-carrier protein]; C9-reduced nonaketamide-[OxyC acyl-carrier protein]

MetaCyc C9-Reduced-Nonaketamide-OxyC

Consumed in:
- C9-Reduced-Nonaketamide-OxyC <=> 2 H2O + OxyC-monocyclic (rxn44327, EC 4.2.1.M9)
- NADP + C9-Reduced-Nonaketamide-OxyC <=> NADPH + H+ + Nonaketamide-OxyC (rxn47834, EC 1.1.1.M31)